cardio acceleratory peptide 2b
KEGG ortholog K28244
Symbol: CAPA

[Functional classification]
* KEGG Orthology (KO) > Brite Hierarchies > Protein families: signaling and cellular processes > Cytokines and neuropeptides
* Cytokines and neuropeptides > Neuropeptides > Unclassified

[Genes in model organisms]
* Drosophila melanogaster (fruit fly): Capa

[Cross-references]
* GO: 0005184 0008613 0016084 0071855

[References]
* Kean L et al. Two nitridergic peptides are encoded by the gene capability in Drosophila melanogaster. Am J Physiol Regul Integr Comp Physiol 282:R1297-307 (2002) PMID:11959669
* Park Y et al. Identification of G protein-coupled receptors for Drosophila PRXamide peptides, CCAP, corazonin, and AKH supports a theory of ligand-receptor coevolution. Proc Natl Acad Sci U S A 99:11423-8 (2002) PMID:12177421
